Xylan degradation in Aspergillus terreus

Class: Glycan degradation

Member: Probable endo-1,4-beta-xylanase C, gene xlnC, UniProt Q4JHP5, EC 3.2.1.8
  Endohydrolysis of (1->4)-beta-D-xylosidic linkages in xylans.
  Location: Secreted
  Function: Endo-1,4-beta-xylanase involved in the hydrolysis of xylan, a major structural heterogeneous polysaccharide found in plant biomass representing the second most abundant polysaccharide in the biosphere, after cellulose.
